One subsystem of Published model iJS747, a genome-scale metabolic model of Geobacter sulfurreducens PCA: 5 reactions and 7 genes.
The model file names no subsystems; reactions are grouped by the subsystem or pathway that their identifiers have in BiGG, VMH, KEGG or MetaCyc, so a group may be only a fragment of its pathway.

- paps + trdrd → 2 h + pap + so3 + trdox in the cytoplasm. phosphoadenylyl-sulfate reductase (thioredoxin) (EC 1.8.4.8), encoded by GSU1716.
- 3 h2o + h2s + 3 nadp ⇌ 4 h + 3 nadph + so3 in the cytoplasm. sulfite reductase (NADPH2) (EC 1.8.1.2), encoded by GSU2527.
- atp + gtp + h2o + so4 → aps + gdp + pi + ppi in the cytoplasm. sulfate adenylyltransferase (EC 2.7.7.4), encoded by GSU1718 and GSU1717.
- accoa + ser-L ⇌ acser + coa in the cytoplasm. serine O-acetyltransferase (EC 2.3.1.30), encoded by GSU2572.
- acser + h2s → ac + cys-L in the cytoplasm. cysteine synthase (EC 2.5.1.47, 2.5.1.65), encoded by GSU3158 or GSU0535.

Genes: GSU3158, GSU0535, GSU1716, GSU1718, GSU1717, GSU2572, GSU2527

Subsystem: Cysteine Metabolism